Pathway figure: Importance of cellular and exosomal miRNAs in mesenchymal stem cell osteoblastic differentiation
Paper: The importance of cellular and exosomal miRNAs in mesenchymal stem cell osteoblastic differentiation. Sajjad Shirazi, et al. Sci Rep. 2021;11:5953. PMC7960990, F6
Possible Homo sapiens genes, matched automatically to the figure's text: CIT, DES, TH, EME1
Possible Mus musculus genes, matched automatically to the figure's text: Cit, Des, ci, Ped, Th, Eme1

Caption: (a) KEGG analysis summary. KEGG analysis summary of pathways affected in DicerKD hMSCs. (b) TGF-β signalling pathway components identified in the genome and transcriptome WT hMSCs assignment of KEGG orthology terms. microT-CDS predicted miRNAs involved in this pathway include hsa-miR-548w, hsa-miR-6833-3p, hsa-miR-4772-3p, hsa-miR-5683, hsa-miR-548ax, hsa-miR-5000-3p, hsa-miR-548az-5p, hsa-miR-513b-3p, hsa-miR-365b-5p, hsa-miR-708-5p. (c) HIPPO signalling pathway components identified in the genome and transcriptome WT hMSCs assignment of KEGG orthology terms. microT-CDS predicted miRNAs involved in this pathway include hsa-miR-3914, hsa-miR-548w, hsa-miR-6833-3p, hsa-miR-5683, hsa-miR-548ax, hsa-miR-5189-5p, hsa-miR-548az-5p, hsa-miR-708-5p, hsa-miR-4738-3p, hsa-miR-320a.
